# hsa-miR-656-3p
Organism: Homo sapiens
Identifier: MIMAT0003332

Regulation collected from pathway and interaction resources:
HNF4A (Hepatocyte nuclear factor 4-alpha) induces transcription of hsa-miR-656-3p [TransmiR; PMID 23775631]